Relations of Homo sapiens GPR173 in Comparative Toxicogenomics Database, through Pathway Commons
Gene-to-gene relations here were derived automatically, often by joining two papers through a shared chemical. They need not mean that one gene acts on the other.

GPR173 controls expression of MMP2 [PMID 32017913]; MMP9 [PMID 32017913].
GPR173 has its expression controlled by NOG [PMID 27188386]; TGFB1 [PMID 30165855].
GPR173 is affected by 17beta-estradiol [PMID 30165855]; Arsenic [PMID 36861143]; Resveratrol [PMID 23557933]; aflatoxin B1 [PMID 30157460]; benzo[a]pyrene [PMID 27901495]; bis(2-ethylhexyl) phthalate [PMID 31163220]; bisphenol A [PMID 25181051, 26063408, 30716364, 30816183, 31715268, 32156529 and 1 more]; dorsomorphin [PMID 27188386]; entinostat [PMID 26272509, 27188386]; lead(0) [PMID 19921347]; lipopolysaccharide [PMID 32017913]; panobinostat [PMID 26272509, 27188386]; paracetamol [PMID 26690555]; phenylmercury acetate [PMID 26272509, 27188386]; propanal [PMID 26079696]; quercitrin [PMID 25193878]; sunitinib [PMID 31533062]; valproic acid [PMID 23179753].